Organism: Homo sapiens
Source: CollecTRI
Content: signed transcription factor to target gene interactions collected from curated and text-mined resources

Targets with no sign in the literature, counted as activated by default (3):
- CCND2 (cyclin D2): ExTRI; PMID 21057542
- ITGB4 (integrin subunit beta 4): ExTRI; PMID 18940803
- VEGFA (vascular endothelial growth factor A): ExTRI, NTNU curated; PMID 18940803

Transcription factor: ZKSCAN3 (zinc finger with KRAB and SCAN domains 3)
